G00171 (cpd29782) in ModelSEED biochemistry

Formed in:
- H2O + G00009 <=> D-Glucose + G00171 (rxn31289, EC 3.2.1.106)
Consumed in:
- H2O + G00171 <=> D-Glucose + G00010 (rxn34315)